Pathway: isopentenyl diphosphate biosynthesis via DXP pathway
Organism: Synechococcus sp. (strain RCC307)

Class: Isoprenoid biosynthesis

Sub-pathway: isopentenyl diphosphate from 1-deoxy-D-xylulose 5-phosphate
Step 3 of 6: 4-diphosphocytidyl-2-C-methyl-D-erythritol kinase, gene ispE (SynRCC307_1314), UniProt A5GTK8, EC 2.7.1.148
  4-CDP-2-C-methyl-D-erythritol + ATP = 4-CDP-2-C-methyl-D-erythritol 2-phosphate + ADP + H(+) [RHEA:18437]
  Function: Catalyzes the phosphorylation of the position 2 hydroxy group of 4-diphosphocytidyl-2C-methyl-D-erythritol.
  Evidence for the pathway: by sequence model
Step 6 of 6: 4-hydroxy-3-methylbut-2-enyl diphosphate reductase, gene ispH (SynRCC307_2319), UniProt A5GWG3, EC 1.17.7.4
  isopentenyl diphosphate + 2 oxidized [2Fe-2S]-[ferredoxin] + H2O = (2E)-4-hydroxy-3-methylbut-2-enyl diphosphate + 2 reduced [2Fe-2S]-[ferredoxin] + 2 H(+) [RHEA:24488]
  dimethylallyl diphosphate + 2 oxidized [2Fe-2S]-[ferredoxin] + H2O = (2E)-4-hydroxy-3-methylbut-2-enyl diphosphate + 2 reduced [2Fe-2S]-[ferredoxin] + 2 H(+) [RHEA:24825]
  Cofactors: [4Fe-4S] cluster
  Evidence for the pathway: by sequence model
